Decaprenyl phosphate biosynthesis: steps and enzymes across species

Class: Phospholipid metabolism. Curated in 2 organisms.

Members:
- Short-chain Z-isoprenyl diphosphate synthase (EC 2.5.1.68), 2 proteins: isopentenyl diphosphate + (2E)-geranyl diphosphate = (2Z,6E)-farnesyl diphosphate + diphosphate
